Relations of Homo sapiens PNLIPRP1 in Recon X, through Pathway Commons
These relations were computed from reaction records, so a cited paper may support only one of the underlying steps.

PNLIPRP1 catalyses a step that precedes the step catalysed by SLC27A4 [PMID 9, 2009, 1379598, 1783385, 2753032, 3304425 and 4 more].
PNLIPRP1 controls consumption of triglyceride [PMID 1379598, 1783385, 2066663, 2318975, 2753032, 3304425 and 8 more].
PNLIPRP1 controls production of diglyceride [PMID 1379598, 1783385, 2066663, 2318975, 2753032, 3304425 and 8 more].